Schematic representations of selected modes of cross-talk between autophagy and the secretory pathway
The link between autophagy and secretion: a story of multitasking proteins. Hesso Farhan, et al. Mol Biol Cell. 2017 May 1;28(9):1161-1164. PMC5415012, F1

Schematic representations of selected modes of cross-talk between autophagy and the secretory pathway. Right, the small GTPase Ypt1/Rab1 regulates the tethering of ER-derived, COPII-coated vesicles to the Golgi in rich medium. During starvation, however, Sec24 is phosphorylated, which promotes the fusion of COPII vesicles with Atg9 vesicles to regulate autophagosome abundance. Middle, growth factors and nutrients signal to the ERES regulator SEC16A. The autophagy-initiating kinases ULK1/2 are also activated by nutrient signaling and phosphorylate SEC16A. Finally (middle, bottom), the autophagy-regulating protein TECPR2 regulates COPII carrier biogenesis in a manner that depends on LC3C, thereby bridging secretion and autophagy.

Automatic matches of the figure's words to Homo sapiens gene names (unchecked): ULK1, ULK2, SEC24D, SEC16A, TECPR2
